MNXR191435: FMN-RED-RXN.c

Reaction: Ox-FMN-Flavoproteins + NAD(P)H = Red-FMNH2-Flavoproteins + NAD(P)
Not balanced or not checked.

The same reaction in each source database:
- ModelSEED rxn19710 (FMN-RED-RXN.c): NADH-P-OR-NOP + Ox-FMN-Flavoproteins = H+ + NAD-P-OR-NOP + Red-FMNH2-Flavoproteins
